S-adenosyl-L-methionine biosynthesis in Nostoc punctiforme (strain ATCC 29133 / PCC 73102)

Class: Amino-acid biosynthesis

Sub-pathway: S-adenosyl-L-methionine from L-methionine
Step 1 of 1: S-adenosylmethionine synthase, gene metK (Npun_F2753), UniProt B2IUI4, EC 2.5.1.6
  L-methionine + ATP + H2O = S-adenosyl-L-methionine + phosphate + diphosphate [RHEA:21080]
  Cofactors: Mg(2+), K(+)
  Location: Cytoplasm
  Function: Catalyzes the formation of S-adenosylmethionine (AdoMet) from methionine and ATP. The overall synthetic reaction is composed of two sequential steps, AdoMet formation and the subsequent tripolyphosphate hydrolysis which occurs prior to release of AdoMet from the enzyme.
  Evidence for the pathway: by sequence model
